Curated chemical-gene interactions, Comparative Toxicogenomics Database
Organism: Homo sapiens

Interactions in context:
- the compound binds to and results in increased activity of ESR1 protein (PMID 27633901)

Compound: 4-tert-butylcyclohexyl acetate (MeSH C578599)
